Maprotiline
Homo sapiens, Comparative Toxicogenomics Database, MeSH D008376

Maprotiline results in increased expression of protein:
- BECN1 (PMID 20503272)

Interactions in context:
- Maprotiline inhibits the reaction [KCNH2 protein results in increased transport of Thallium] (PMID 21158687)
- Maprotiline inhibits the reaction [SLC22A2 protein results in increased uptake of 4-(4-dimethylaminostyryl)-1-methylpyridinium] (PMID 21599003)

Effects on cell and tissue processes:
- Maprotiline results in increased apoptotic process, in Lymphocytes, Cell Line, Tumor (PMID 20503272)
- Maprotiline results in increased autophagy, in Lymphocytes, Cell Line, Tumor (PMID 20503272)
- Maprotiline inhibits the reaction [Thapsigargin results in increased calcium-mediated signaling], in Prostate, Cell Line, Tumor (PMID 15236632)
- Maprotiline results in increased calcium-mediated signaling, in Prostate, Cell Line, Tumor (PMID 15236632)
- Nicardipine inhibits the reaction [Maprotiline results in increased calcium-mediated signaling], in Prostate, Cell Line, Tumor (PMID 15236632)
- Maprotiline results in increased cell death, in Blood, Cell Line, Tumor (PMID 27099147)
- Maprotiline results in decreased cell population proliferation, in Prostate, Cell Line, Tumor (PMID 15236632)
- Maprotiline results in increased regulation of heart rate, in Heart (PMID 3234469)
